Granaticin
KEGG compound C06799

[Properties]
Formula: C22H20O10
Exact mass: 444.1056
Mol weight: 444.39

[Pathways]
Biosynthesis of type II polyketide products (map01057)
Biosynthesis of secondary metabolites (map01110)

[Classification]
Lipids > PK  Polyketides > PK13 Aromatic polyketides > PK1303 Benzoisochromanquinones
Secondary metabolites in pathway maps [br08011.html] > Biosynthetic pathways and modules of secondary metabolites

[Cross-references]
CAS: 19879-06-2
PubChem: 9018
ChEBI: 5533
KNApSAcK: C00018030
J-GLOBAL: J54.000E
